Steroid hormone biosynthetic process enabled by cyp21a2 Drer
Organism: Danio rerio
Type: Gene Ontology causal activity model
Gene products: cyp21a2

Activities:
1. activity of cyp21a2 [PMID 40789160]
   is causally upstream of or within lipid metabolic process [PMID 40789160]
2. activity of cyp21a2 [PMID 40789160]
   is causally upstream of or within steroid hormone biosynthetic process [PMID 40789160]